Organism: Mus musculus
Assembly: Heterodimer

Components:
1. Clock (Circadian locomoter output cycles protein kaput, UniProt O08785), 1 copy
2. Bmal2 (Basic helix-loop-helix ARNT-like protein 2, UniProt Q2VPD4), 1 copy

Evidence: physical interaction evidence used in manual assertion (ECO:0000353); intact:EBI-16157137
References: PMID 23887727

Complex: CLOCK-BMAL2 transcription complex
Complex Portal accession: CPX-3228
Also called: BMAL2/CLOCK complex

Transcription factor complex which interacts with E-box regulatory elements in target genes, including Period (Per1, Per2, Per3) and Cryptochrome (Cry1, Cry2), to activate their transcription during the daytime. The Cry-Per-complexes (CPX-3209, CPX-3210, CPX-3214, CPX-3216, CPX-3217, CPX-3218) then inhibit Clock-Bmal2-driven transcription in a negative feedback loop to generate circadian rhythms.

Gene Ontology: nucleus (GO:0005634); E-box binding (GO:0070888); positive regulation of circadian rhythm (GO:0042753); positive regulation of transcription, DNA-templated (GO:0045893); CLOCK-BMAL transcription complex (GO:1990513); circadian regulation of gene expression (GO:0032922); DNA-binding transcription factor activity, RNA polymerase II-specific (GO:0000981)